L-asparagine biosynthesis in Bacteroides thetaiotaomicron (strain ATCC 29148 / DSM 2079 / JCM 5827 / CCUG 10774 / NCTC 10582 / VPI-5482 / E50)

Class: Amino-acid biosynthesis

Sub-pathway: L-asparagine from L-aspartate (ammonia route)
Step 1 of 1: Aspartate--ammonia ligase, gene asnA (BT_2129), UniProt Q8A5V7, EC 6.3.1.1
  L-aspartate + NH4(+) + ATP = L-asparagine + AMP + diphosphate + H(+) [RHEA:11372]
  Location: Cytoplasm
  Evidence for the pathway: by sequence model
